forkhead box protein D
KEGG ortholog K09397
Symbol: FOXD

## Diseases
Syndromic multisystem autoimmune disease (H01232)
Vitiligo (H01372)

## Functional classification
KEGG Orthology (KO) > Brite Hierarchies > Protein families: genetic information processing > Transcription factors
Transcription factors > Eukaryotic type > Helix-turn-helix > Fork head/winged helix other regulators

## Genes in model organisms
Homo sapiens (human): 128966636, FOXD4L1, FOXD1, FOXD4, FOXD2, FOXD3, FOXD4L3, FOXD4L4, FOXD4L6, FOXD4L5
Mus musculus (house mouse): Foxd4, Foxd3, Foxd1, Foxd2
Drosophila melanogaster (fruit fly): fd59A
Caenorhabditis elegans (nematode): unc-130
Rattus norvegicus (rat): Foxd1, Foxd4, Foxd3, Foxd2
Danio rerio (zebrafish): foxd7, foxd5, foxd2, foxd3, foxd1

## References
Yu JK et al. An amphioxus winged helix/forkhead gene, AmphiFoxD: insights into vertebrate neural crest evolution. Dev Dyn 225:289-97 (2002) doi:10.1002/dvdy.10173
